L-serine Degradation

ModelSEED biochemistry holds 3 reactions in this class.

Broader classes: Glycine Betaine Degradation; Purine Nucleotide Degradation; Nucleoside and Nucleotide Degradation; Amine and Polyamine Degradation; ; Proteinogenic Amino Acid Degradation; Amino Acid Degradation; Generation of Precursor Metabolite and Energy; Degradation/Utilization/Assimilation

Reactions placed directly in the class:
L-Serine hydro-lyase (rxn00426): L-Serine <=> H2O + Dehydroalanine. EC 4.3.1.17
unnamed reaction (rxn41492): Dehydroalanine <=> 2-iminopropanoate. dG'0 0.0 +/- 0.0 kcal/mol (eQuilibrator)
unnamed reaction (rxn44493): NH3 + Pyruvate => H2O + 2-iminopropanoate